Possible Homo sapiens genes, matched automatically to the figure's text: LRP5, LRP6, APC, AXIN1, AXIN2, NOTUM, CCND1, LEF1

Caption: Schematic diagram depicting the mechanisms of 5-aza-dC treatment in inhibiting choroidal neovascularization in a laser-induced mouse model. During laser-induced CNV, VEGFA promotes expression of DNMTs and hypermethylation of the Notum promoter by binding to VEGF receptor in choroid/retinal endothelial cell. Because it is a Wnt antagonist, downregulation of Notum leads to Wnt pathway hyperactivation and subsequently endothelial cell proliferation, migration, and hyperpermeability (left panel). Inversely, 5-aza-dC administration reverses the effects of VEGFA on endothelial cell and inhibits CNV formation (right panel)
Paper: 5-Aza-2′-Deoxycytidine Ameliorates Choroidal Neovascularization by Inhibiting the Wnt/β-Catenin Signaling Pathway. Xinyuan Wu, et al. Invest Ophthalmol Vis Sci. 2024 Feb;65(2). PMC10866157, F6
Pathway figure: Schematic diagram depicting the mechanisms of 5-aza-dC treatment in inhibiting choroidal neovascularization in a laser-induced mouse model
